nicotinuric acid
Mus musculus, Comparative Toxicogenomics Database, MeSH C002477

Effects on cell and tissue processes:
- [aristolochic acid I affects heterocycle metabolic process] which results in increased abundance of nicotinuric acid, in Serum (PMID 39098565)
